# hsa-miR-454-5p

Organism: Homo sapiens
Source: miRTarBase
Content: experimentally tested microRNA to target interactions; genes are those of the organism named

Repressed targets with strong evidence (2):
- SACK1A (scaffolding CK1 anchoring protein A): Luciferase reporter assay, Western blotting, qRT-PCR, Immunoprecipitaion (IP), Immunohistochemistry (IHC), Immunofluorescence (site cgagctcagtcctgggaGAUAGGGg); PMID 32972302
- TSPAN1 (tetraspanin 1): Luciferase reporter assay, Western blotting, qRT-PCR, Immunoprecipitaion (IP), Immunohistochemistry (IHC), Immunofluorescence (site ccgacuuggggcuaCAUACCCA); PMID 32972302

Weak evidence from CLASH, PMID 23622248 (5):
- IL5 (interleukin 5)
- TNKS2 (tankyrase 2)
- USP25 (ubiquitin specific peptidase 25)
- MINPP1 (multiple inositol-polyphosphate phosphatase 1)
- CEP152 (centrosomal protein 152)

Weak evidence from HITS-CLIP, PMID 19536157 (4):
ASGR1, KCNJ10, MICOS10, NUDT21

Weak evidence from HITS-CLIP, PMID 23313552 (5):
ARSB, CRAMP1, CNBP, IPO9, TMPO

Weak evidence from HITS-CLIP, PMID 23824327 (18):
TRIM10, ALDOC, UCHL5, ZWINT, ARL4C, SHISA9, EFNA5, LMBR1L, DDR2, DUSP10, RABL3, WEE1, PTK6, LTBR, SERTAD4, RCAN1, AK2, PAN2

Weak evidence from HITS-CLIP, PMID 27418678 (1):
FOXL2NB

Weak evidence from HITS-CLIP, PMID 28735896 (1):
HSF2

Weak evidence from PAR-CLIP, PMID 20371350 (2):
- LSM14A (LSM14A mRNA processing body assembly factor)
- PLEKHA1 (pleckstrin homology domain containing A1)

Weak evidence from PAR-CLIP, PMID 21572407 (4):
ATXN1, RAP1B, RNF20, SNRPD3

Weak evidence from PAR-CLIP, PMID 22012620 (12):
- ZSCAN16 (zinc finger and SCAN domain containing 16)
- KDM3B (lysine demethylase 3B)
- DDX17 (DEAD-box helicase 17)
- TANGO2 (transport and golgi organization 2 homolog)
- GIGYF2 (GRB10 interacting GYF protein 2)
- KLF2 (KLF transcription factor 2)
- FRK (fyn related Src family tyrosine kinase)
- BCL2L15 (BCL2 like 15)
- PHACTR4 (phosphatase and actin regulator 4)
- HOXD9 (homeobox D9)
- BCLAF3 (BCLAF1 and THRAP3 family member 3)
- LDHD (lactate dehydrogenase D)

Weak evidence from PAR-CLIP, PMID 22291592 (1):
ANG

Weak evidence from PAR-CLIP, PMID 23446348 (3):
- AP3B2 (adaptor related protein complex 3 subunit beta 2)
- MAPK1 (mitogen-activated protein kinase 1)
- UBN2 (ubinuclein 2)

Weak evidence from PAR-CLIP, PMID 26701625 (1):
ALDOA

Weak evidence from PAR-CLIP, PMID 27292025 (2):
- CCL16 (C-C motif chemokine ligand 16)
- ZNF660 (zinc finger protein 660)
